EC 6.2.1.13: acetate--CoA ligase (ADP-forming)

Reaction catalysed:
- acetate + ATP + CoA = acetyl-CoA + ADP + phosphate
Other names: acetate thiokinase; acetyl-CoA synthetase (ADP-forming)
Comments:
- Also acts on propanoate and, very slowly, on butanoate.
Class: Ligases (EC 6.-.-.-) > Forming carbon-sulfur bonds (EC 6.2.-.-) > Acid--thiol ligases (EC 6.2.1.-)
Rhea reactions: acetate + ATP + CoA = acetyl-CoA + ADP + phosphate (RHEA:15081); propanoate + ATP + CoA = propanoyl-CoA + ADP + phosphate (RHEA:29843)
Pathways recorded on its proteins:
- Secondary metabolite biosynthesis (1)

Swiss-Prot proteins (11 in 5 organisms):
- Archaeoglobus fulgidus (strain ATCC 49558 / DSM 4304 / JCM 9628 / NBRC 100126 / VC-16): AF_1211 (O29057), AF_1938 (O28341)
- Aspergillus oryzae (strain ATCC 42149 / RIB 40) (Yellow koji mold): ppsA (Q2UB01)
- Methanocaldococcus jannaschii (strain ATCC 43067 / DSM 2661 / JAL-1 / JCM 10045 / NBRC 100440) (Methanococcus jannaschii): MJ0590 (Q58010)
- Pyrococcus furiosus (strain ATCC 43587 / DSM 3638 / JCM 8422 / Vc1): acdAI (E7FI45), acdAII (Q8U3D6), acdBI (E7FHP1), acdBII (Q8TZY8)
- Thermococcus kodakarensis (strain ATCC BAA-918 / JCM 12380 / KOD1) (Pyrococcus kodakaraensis (strain KOD1)): TK0139 (Q5JFH7), TK0944 (Q5JIA8), TK0943 (Q5JIA9)
